Relations of Homo sapiens CYP3A4 in PhosphoSitePlus, through Pathway Commons

CYP3A4 has its phosphorylation controlled by PRKACA [PMID 19095658, 22101235, 24275569, 25451919]; PRKCA [PMID 19095658, 22101235, 24275569, 25451919].